Corexit-EC9527A Disrupts Retinol Signaling and Neuronal Differentiation in P19 Embryonal Pluripotent Cells
Corexit-EC9527A Disrupts Retinol Signaling and Neuronal Differentiation in P19 Embryonal Pluripotent Cells. Yanling Chen, et al. PLoS One. 2016;11(9):e0163724. PMC5042420, F1

The enzymes that are predominantly expressed in P19 cells are listed in parentheses.

Possible Mus musculus genes, matched automatically to the figure's text: Rdh10, Hc, Aldh1a2
